EC 2.4.1.333: 1,2-beta-oligoglucan phosphorylase (BRENDA)
Reaction: [(1->2)-beta-D-glucosyl]n + phosphate = [(1->2)-beta-D-glucosyl]n-1 + alpha-D-glucose 1-phosphate
Class: Transferases > Glycosyltransferases > Hexosyltransferases
Synonyms: 1,2-beta-D-oligoglucan phosphorylase, lin1839

Protein:
- Cphy_0694 (A9KJS6); Lachnoclostridium phytofermentans, Lachnoclostridium phytofermentans DSM 18823 [Tanaka 2018, Nakajima 2017]
- lin1839 (Q92AT0); Listeria innocua, Listeria innocua CLIP 11262, Listeria innocua Clip11262, Listeria innocua Clip11262 ATCC BAA-680 [Nakajima 2014, Kobayashi 2019, Tanaka 2018]

Natural substrates and products:
- [(1->2)-beta-D-glucosyl]n + phosphate <=> [(1->2)-beta-D-glucosyl]n-1 + alpha-D-glucose 1-phosphate (the enzyme catalyses reversible the phosphorolysis of beta-(1->2)-D-glucans. The minimum length of the substrate for the phosphorolytic reaction is 3 glucose units. In the synthetic reaction starting from sophorose and alpha-D-glucose 1-phosphate the average polymerisation degree is 39); Listeria innocua, Listeria innocua CLIP 11262 [Nakajima 2014]
- [(1->2)-beta-D-glucosyl]n-1 + alpha-D-glucose 1-phosphate <=> [(1->2)-beta-D-glucosyl]n + phosphate (the average product shows a polymerisation degree of 39 glucose units); Listeria innocua, Listeria innocua CLIP 11262 [Nakajima 2014]

Substrates and products:
- the 3'-hydroxy group of sophorose is important for substrate recognition. No substrates: O-3-deoxy-beta-D-glucopyranosyl-(1->2)-D-glucopyranose, O-3-deoxy-beta-D-glucopyranosyl-(1->2)-3-deoxy-D-glucofuranose; Listeria innocua Clip11262, Lachnoclostridium phytofermentans, Lachnoclostridium phytofermentans DSM 18823, Listeria innocua Clip11262 ATCC BAA-680 [Tanaka 2018]
- 2-O-beta-D-glucopyranosyl-2-O-beta-D-glucopyranosyl-2-O-beta-D-glucopyranosyl-2-O-beta-D-glucopyranosyl-D-glucopyranose + phosphate -> 2-O-beta-D-glucopyranosyl-2-O-beta-D-glucopyranosyl-2-O-beta-D-glucopyranosyl-D-glucopyranose + alpha-D-glucopyranose 1-phosphate; Listeria innocua, Listeria innocua CLIP 11262 [Nakajima 2014]
- 2-O-beta-D-glucopyranosyl-2-O-beta-D-glucopyranosyl-2-O-beta-D-glucopyranosyl-2-O-beta-D-glucopyranosyl-D-glucopyranose + phosphate -> 2-O-beta-D-glucopyranosyl-2-O-beta-D-glucopyranosyl-2-O-beta-D-glucopyranosyl-D-glucopyranose + alpha-D-glucose 1-phosphate; Lachnoclostridium phytofermentans, Lachnoclostridium phytofermentans DSM 18823 [Nakajima 2017]
- 2-O-beta-D-glucopyranosyl-2-O-beta-D-glucopyranosyl-2-O-beta-D-glucopyranosyl-D-glucopyranose + alpha-D-glucose 1-phosphate -> 2-O-beta-D-glucopyranosyl-2-O-beta-D-glucopyranosyl-2-O-beta-D-glucopyranosyl-2-O-beta-D-glucopyranosyl-D-glucopyranose + phosphate; Lachnoclostridium phytofermentans, Lachnoclostridium phytofermentans DSM 18823 [Nakajima 2017]
- 2-O-beta-D-glucopyranosyl-2-O-beta-D-glucopyranosyl-2-O-beta-D-glucopyranosyl-D-glucopyranose + phosphate -> 2-O-beta-D-glucopyranosyl-2-O-beta-D-glucopyranosyl-D-glucopyranose + alpha-D-glucopyranose 1-phosphate; Listeria innocua [Nakajima 2014]
- 2-O-beta-D-glucopyranosyl-2-O-beta-D-glucopyranosyl-2-O-beta-D-glucopyranosyl-D-glucopyranose + phosphate -> 2-O-beta-D-glucopyranosyl-2-O-beta-D-glucopyranosyl-D-glucopyranose + alpha-D-glucose 1-phosphate; Lachnoclostridium phytofermentans, Lachnoclostridium phytofermentans DSM 18823 [Nakajima 2017]
- 2-O-beta-D-glucopyranosyl-2-O-beta-D-glucopyranosyl-D-glucopyranose + alpha-D-glucose 1-phosphate -> 2-O-beta-D-glucopyranosyl-2-O-beta-D-glucopyranosyl-2-O-beta-D-glucopyranosyl-D-glucopyranose + phosphate; Lachnoclostridium phytofermentans, Lachnoclostridium phytofermentans DSM 18823 [Nakajima 2017]
- 2-O-beta-D-glucopyranosyl-2-O-beta-D-glucopyranosyl-D-glucopyranose + alpha-D-glucose 1-phosphate <=> 2-O-beta-D-glucopyranosyl-2-O-beta-D-glucopyranosyl-2-O-beta-D-glucopyranosyl-D-glucopyranose + phosphate; Listeria innocua [Nakajima 2014]
- 2-O-beta-D-glucopyranosyl-2-O-beta-D-glucopyranosyl-D-glucopyranose + phosphate -> 2-O-beta-D-glucopyranosyl-D-glucopyranose + alpha-D-glucose 1-phosphate; Lachnoclostridium phytofermentans, Lachnoclostridium phytofermentans DSM 18823 [Nakajima 2017]
- 2-O-beta-D-glucopyranosyl-2-O-beta-D-glucopyranosyl-D-glucopyranose + phosphate => sophorose + alpha-D-glucopyranose 1-phosphate; Listeria innocua [Nakajima 2014]
- 2-O-beta-D-glucopyranosyl-2-O-beta-D-glucopyranosyl-D-glucopyranose + phosphate => sophorose + alpha-D-glucose 1-phosphate; Listeria innocua [Nakajima 2014]
- 2-O-beta-D-glucopyranosyl-D-glucopyranose + alpha-D-glucose 1-phosphate -> 2-O-beta-D-glucopyranosyl-2-O-beta-D-glucopyranosyl-D-glucopyranose + phosphate; Lachnoclostridium phytofermentans [Nakajima 2017]
- [(1->2)-beta-D-glucosyl]n + phosphate <=> [(1->2)-beta-D-glucosyl]n-1 + alpha-D-glucose 1-phosphate (the enzyme catalyses the reversible phosphorolysis of beta-(1->2)-D-glucans. The minimum length of the substrate for the phosphorolytic reaction is 3 glucose units. In the synthetic reaction starting from sophorose and alpha-D-glucose 1-phosphate the average polymerisation degree is 39); Listeria innocua, Listeria innocua CLIP 11262 [Nakajima 2014]
- [(1->2)-beta-D-glucosyl]n-1 + alpha-D-glucose 1-phosphate <=> [(1->2)-beta-D-glucosyl]n + phosphate (the enzyme catalyses the reversible phosphorolysis of beta-(1->2)-D-glucans. The minimum length of the substrate for the phosphorolytic reaction is 3 glucose units. In the synthetic reaction starting from sophorose and alpha-D-glucose 1-phosphate the average polymerisation degree is 39); Listeria innocua, Listeria innocua CLIP 11262 [Nakajima 2014]
- O-beta-D-glucopyranosyl-(1->2)-3-deoxy-D-glucofuranose + alpha-D-glucose 1-phosphate -> [(1->2)-beta-D-glucopyranosyl]2-(1->2)-3-deoxy-D-glucofuranose + phosphate; Listeria innocua Clip11262, Lachnoclostridium phytofermentans, Lachnoclostridium phytofermentans DSM 18823, Listeria innocua Clip11262 ATCC BAA-680 [Tanaka 2018]
- sophorose + alpha-D-glucose 1-phosphate -> sophorotriose + phosphate; Listeria innocua Clip11262, Lachnoclostridium phytofermentans, Lachnoclostridium phytofermentans DSM 18823, Listeria innocua Clip11262 ATCC BAA-680 [Tanaka 2018]
- sophorose + alpha-D-glucose 1-phosphate <=> 2-O-beta-D-glucopyranosyl-2-O-beta-D-glucopyranosyl-D-glucopyranose + phosphate; Listeria innocua [Nakajima 2014]

KM:
- 1 mM for 2-O-beta-D-glucopyranosyl-2-O-beta-D-glucopyranosyl-D-glucopyranose (pH 7.5, 30°C, cosubstrate phosphate, release of alpha-D-glucopyranose 1-phosphate); Listeria innocua [Nakajima 2014]
- 1.2 mM for 2-O-beta-D-glucopyranosyl-2-O-beta-D-glucopyranosyl-2-O-beta-D-glucopyranosyl-D-glucopyranose (pH 7.5, 30°C, cosubstrate phosphate, release of alpha-D-glucopyranose 1-phosphate); Listeria innocua [Nakajima 2014]
- 1.2 mM for alpha-D-glucose 1-phosphate (pH 7.5, 30°C, cosubstrate sophorose); Listeria innocua [Nakajima 2014]
- 1.8 mM for 2-O-beta-D-glucopyranosyl-2-O-beta-D-glucopyranosyl-2-O-beta-D-glucopyranosyl-2-O-beta-D-glucopyranosyl-D-glucopyranose (pH 7.5, 30°C, cosubstrate phosphate, release of alpha-D-glucopyranose 1-phosphate); Listeria innocua [Nakajima 2014]
- 1.8 mM for 2-O-beta-D-glucopyranosyl-2-O-beta-D-glucopyranosyl-2-O-beta-D-glucopyranosyl-D-glucopyranose (phosphorolysis, pH 7, 40°C); Lachnoclostridium phytofermentans [Nakajima 2017]
- 11 mM for phosphate (pH 7, 40°C); Lachnoclostridium phytofermentans [Nakajima 2017]
- 2.2 mM for 2-O-beta-D-glucopyranosyl-2-O-beta-D-glucopyranosyl-2-O-beta-D-glucopyranosyl-D-glucopyranose (synthesis, pH 7, 40°C); Lachnoclostridium phytofermentans [Nakajima 2017]
- 2.5 mM for 2-O-beta-D-glucopyranosyl-2-O-beta-D-glucopyranosyl-2-O-beta-D-glucopyranosyl-2-O-beta-D-glucopyranosyl-D-glucopyranose (phosphorolysis, pH 7, 40°C); Lachnoclostridium phytofermentans [Nakajima 2017]
- 2.6 mM for alpha-D-glucose 1-phosphate (pH 7, 40°C); Lachnoclostridium phytofermentans [Nakajima 2017]
- 2.8 mM for 2-O-beta-D-glucopyranosyl-2-O-beta-D-glucopyranosyl-D-glucopyranose (synthesis, pH 7, 40°C); Lachnoclostridium phytofermentans [Nakajima 2017]
- 4.8 mM for 2-O-beta-D-glucopyranosyl-2-O-beta-D-glucopyranosyl-D-glucopyranose (phosphorolysis, pH 7, 40°C); Lachnoclostridium phytofermentans [Nakajima 2017]
- 5.5 mM for 2-O-beta-D-glucopyranosyl-D-glucopyranose (synthesis, pH 7, 40°C); Lachnoclostridium phytofermentans [Nakajima 2017]
- 6 mM for 2-O-beta-D-glucopyranosyl-2-O-beta-D-glucopyranosyl-D-glucopyranose (pH 7.5, 30°C, cosubstrate alpha-D-glucopyranose 1-phosphate); Listeria innocua [Nakajima 2014]
- 6.8 mM for 2-O-beta-D-glucopyranosyl-2-O-beta-D-glucopyranosyl-2-O-beta-D-glucopyranosyl-D-glucopyranose (pH 7.5, 30°C, cosubstrate alpha-D-glucopyranose 1-phosphate); Listeria innocua [Nakajima 2014]
- 8.5 mM for sophorose (pH 7.5, 30°C, cosubstrate alpha-D-glucopyranose 1-phosphate); Listeria innocua [Nakajima 2014]

kcat:
- 110 s-1 for 2-O-beta-D-glucopyranosyl-2-O-beta-D-glucopyranosyl-D-glucopyranose (pH 7.5, 30°C, cosubstrate alpha-D-glucopyranose 1-phosphate); Listeria innocua [Nakajima 2014]
- 19 s-1 for 2-O-beta-D-glucopyranosyl-2-O-beta-D-glucopyranosyl-D-glucopyranose (pH 7.5, 30°C, cosubstrate phosphate, release of alpha-D-glucopyranose 1-phosphate); Listeria innocua [Nakajima 2014]
- 2-8 s-1 for alpha-D-glucose 1-phosphate (pH 7, 40°C); Lachnoclostridium phytofermentans [Nakajima 2017]
- 30 s-1 for 2-O-beta-D-glucopyranosyl-2-O-beta-D-glucopyranosyl-2-O-beta-D-glucopyranosyl-D-glucopyranose (pH 7.5, 30°C, cosubstrate phosphate, release of alpha-D-glucopyranose 1-phosphate); Listeria innocua [Nakajima 2014]
- 31 s-1 for 2-O-beta-D-glucopyranosyl-2-O-beta-D-glucopyranosyl-2-O-beta-D-glucopyranosyl-2-O-beta-D-glucopyranosyl-D-glucopyranose (pH 7.5, 30°C, cosubstrate phosphate, release of alpha-D-glucopyranose 1-phosphate); Listeria innocua [Nakajima 2014]
- 40 s-1 for 2-O-beta-D-glucopyranosyl-D-glucopyranose (synthesis, pH 7, 40°C); Lachnoclostridium phytofermentans [Nakajima 2017]
- 42 s-1 for 2-O-beta-D-glucopyranosyl-2-O-beta-D-glucopyranosyl-2-O-beta-D-glucopyranosyl-D-glucopyranose (phosphorolysis, pH 7, 40°C); Lachnoclostridium phytofermentans [Nakajima 2017]
- 43 s-1 for alpha-D-glucose 1-phosphate (pH 7.5, 30°C, cosubstrate sophorose); Listeria innocua [Nakajima 2014]
- 46 s-1 for 2-O-beta-D-glucopyranosyl-2-O-beta-D-glucopyranosyl-2-O-beta-D-glucopyranosyl-D-glucopyranose (synthesis, pH 7, 40°C); Lachnoclostridium phytofermentans [Nakajima 2017]
- 47 s-1 for 2-O-beta-D-glucopyranosyl-2-O-beta-D-glucopyranosyl-D-glucopyranose (phosphorolysis, pH 7, 40°C); Lachnoclostridium phytofermentans [Nakajima 2017]
- 48 s-1 for 2-O-beta-D-glucopyranosyl-2-O-beta-D-glucopyranosyl-2-O-beta-D-glucopyranosyl-2-O-beta-D-glucopyranosyl-D-glucopyranose (phosphorolysis, pH 7, 40°C); Lachnoclostridium phytofermentans [Nakajima 2017]
- 55 s-1 for 2-O-beta-D-glucopyranosyl-2-O-beta-D-glucopyranosyl-D-glucopyranose (synthesis, pH 7, 40°C); Lachnoclostridium phytofermentans [Nakajima 2017]
- 63 s-1 for phosphate (pH 7, 40°C); Lachnoclostridium phytofermentans [Nakajima 2017]
- 90 s-1 for 2-O-beta-D-glucopyranosyl-2-O-beta-D-glucopyranosyl-2-O-beta-D-glucopyranosyl-D-glucopyranose (pH 7.5, 30°C, cosubstrate alpha-D-glucopyranose 1-phosphate); Listeria innocua [Nakajima 2014]
- 97 s-1 for sophorose (pH 7.5, 30°C, cosubstrate alpha-D-glucopyranose 1-phosphate); Listeria innocua [Nakajima 2014]

kcat/KM:
- 11 mM-1 s-1 for alpha-D-glucose 1-phosphate (pH 7, 40°C); Lachnoclostridium phytofermentans [Nakajima 2017]
- 11 mM-1 s-1 for sophorose (pH 7.5, 30°C, cosubstrate alpha-D-glucopyranose 1-phosphate); Listeria innocua [Nakajima 2014]
- 13 mM-1 s-1 for 2-O-beta-D-glucopyranosyl-2-O-beta-D-glucopyranosyl-2-O-beta-D-glucopyranosyl-D-glucopyranose (pH 7.5, 30°C, cosubstrate alpha-D-glucopyranose 1-phosphate); Listeria innocua [Nakajima 2014]
- 17 mM-1 s-1 for 2-O-beta-D-glucopyranosyl-2-O-beta-D-glucopyranosyl-2-O-beta-D-glucopyranosyl-2-O-beta-D-glucopyranosyl-D-glucopyranose (pH 7.5, 30°C, cosubstrate phosphate, release of alpha-D-glucopyranose 1-phosphate); Listeria innocua [Nakajima 2014]
- 18 mM-1 s-1 for 2-O-beta-D-glucopyranosyl-2-O-beta-D-glucopyranosyl-D-glucopyranose (pH 7.5, 30°C, cosubstrate alpha-D-glucopyranose 1-phosphate); Listeria innocua [Nakajima 2014]
- 19 mM-1 s-1 for 2-O-beta-D-glucopyranosyl-2-O-beta-D-glucopyranosyl-2-O-beta-D-glucopyranosyl-2-O-beta-D-glucopyranosyl-D-glucopyranose (phosphorolysis, pH 7, 40°C); Lachnoclostridium phytofermentans [Nakajima 2017]
- 19 mM-1 s-1 for 2-O-beta-D-glucopyranosyl-2-O-beta-D-glucopyranosyl-D-glucopyranose (pH 7.5, 30°C, cosubstrate phosphate, release of alpha-D-glucopyranose 1-phosphate); Listeria innocua [Nakajima 2014]
- 20 mM-1 s-1 for 2-O-beta-D-glucopyranosyl-2-O-beta-D-glucopyranosyl-D-glucopyranose (synthesis, pH 7, 40°C); Lachnoclostridium phytofermentans [Nakajima 2017]
- 21 mM-1 s-1 for 2-O-beta-D-glucopyranosyl-2-O-beta-D-glucopyranosyl-2-O-beta-D-glucopyranosyl-D-glucopyranose (synthesis, pH 7, 40°C); Lachnoclostridium phytofermentans [Nakajima 2017]
- 23 mM-1 s-1 for 2-O-beta-D-glucopyranosyl-2-O-beta-D-glucopyranosyl-2-O-beta-D-glucopyranosyl-D-glucopyranose (phosphorolysis, pH 7, 40°C); Lachnoclostridium phytofermentans [Nakajima 2017]
- 24 mM-1 s-1 for 2-O-beta-D-glucopyranosyl-2-O-beta-D-glucopyranosyl-2-O-beta-D-glucopyranosyl-D-glucopyranose (pH 7.5, 30°C, cosubstrate phosphate, release of alpha-D-glucopyranose 1-phosphate); Listeria innocua [Nakajima 2014]
- 34 mM-1 s-1 for alpha-D-glucose 1-phosphate (pH 7.5, 30°C, cosubstrate sophorose); Listeria innocua [Nakajima 2014]
- 5.7 mM-1 s-1 for alpha-D-glucose 1-phosphate (pH 7, 40°C); Lachnoclostridium phytofermentans [Nakajima 2017]
- 7.3 mM-1 s-1 for 2-O-beta-D-glucopyranosyl-D-glucopyranose (synthesis, pH 7, 40°C); Lachnoclostridium phytofermentans [Nakajima 2017]
- 9.8 mM-1 s-1 for 2-O-beta-D-glucopyranosyl-2-O-beta-D-glucopyranosyl-D-glucopyranose (phosphorolysis, pH 7, 40°C); Lachnoclostridium phytofermentans [Nakajima 2017]

Localisation:
- cytosol; Listeria innocua [Nakajima 2014]

Subunits:
- monomer (1 * 120000, SDS-PAGE); Listeria innocua [Nakajima 2014]
- monomer (crystallization data); Lachnoclostridium phytofermentans [Nakajima 2017]

Molecular weight:
- 120000 Da (1 * 120000, SDS-PAGE); Listeria innocua [Nakajima 2014]
- 122900 Da (calculated from amino acid sequence); Listeria innocua [Nakajima 2014]

pH optimum:
- 7; Lachnoclostridium phytofermentans [Nakajima 2017]

pH range:
- 6.5-8 (more than 80% of maximum activity); Lachnoclostridium phytofermentans [Nakajima 2017]

Temperature optimum:
- 40 °C; Lachnoclostridium phytofermentans [Nakajima 2017]

Thermal stability:
- 37 °C (stable up to); Lachnoclostridium phytofermentans [Nakajima 2017]

Crystal structure:
- the tertiary structure consists of two N-terminal beta-sandwich domains, a catalytic (alpha/alpha)6 barrel domain, and a beta sheet domain. Sophorose binds at subsites +1 to +2. The Glc moiety at subsite +1 is flipped compared with the corresponding ligands in other GH94 enzymes; Lachnoclostridium phytofermentans [Nakajima 2017]

Cloning:
- expressed in Escherichia coli BL21; Listeria innocua [Nakajima 2014]

Application:
- synthesis (synthesis of beta-1,2-glucan with sophorose as an acceptor through three synthesis steps using sucrose phosphorylase and 1,2-beta-oligoglucan phosphorylase. The first step is performed in 200 microl reaction solution containing 5 mM sophorose and 1.0 M sucrose. beta-1,2-Glucan in a part of the resultant solution is hydrolyzed to beta-1,2-glucooligosaccharides by beta-1,2-glucanase. The second synthesis is performed in 25 times the volume for the first synthesis. The hydrolysate solution (1% volume of the reaction solution) is used as an acceptor. After treatment with the beta-1,2-glucanase again, the third synthesis is performed in 200 times the volume of the second synthesis (1 l). More than 140 g of beta-1,2-glucan is synthesized using approximately 20 microg of sophorose as the starting acceptor material); Listeria innocua Clip11262 [Kobayashi 2019]

Names used:
- Cphy_0694; Lachnoclostridium phytofermentans [Tanaka 2018, Nakajima 2017]
- lin1839; Listeria innocua Clip11262 [Tanaka 2018]
- lin1839 (locus name); Listeria innocua [Nakajima 2014]
- SOGP; Lachnoclostridium phytofermentans [Nakajima 2017]

References:
[Nakajima 2014] Nakajima, M.; Toyoizumi, H.; Abe, K.; Nakai, H. Taguchi, H.; Kitaoka, M.: 1,2-beta-Oligoglucan phosphorylase from Listeria innocua (2014), PLoS ONE, 9, e92353.
[Kobayashi 2019] Kobayashi, K.; Nakajima, M.; Aramasa, H.; Kimura, S.; Iwata, T.; Nakai, H.; Taguchi, H. Large-scale preparation of beta-1,2-glucan using quite a small amount of sophorose (2019), Biosci. Biotechnol. Biochem., 83, 1867-1874 .
[Tanaka 2018] Tanaka, N.; Nakajima, M.; Aramasa, H.; Nakai, H.; Taguchi, H.; Tsuzuki, W.; Komba, S. Synthesis of three deoxy-sophorose derivatives for evaluating the requirement of hydroxy groups at position 3 and/or 3 of sophorose by 1,2-beta-oligoglucan phosphorylases (2018), Carbohydr. Res., 468, 13-22 .
[Nakajima 2017] Nakajima, M.; Tanaka, N.; Furukawa, N.; Nihira, T.; Kodutsumi, Y.; Takahashi, Y.; Sugimoto, N.; Miyanaga, A.; Fushinobu, S.; Taguchi, H.; Nakai, H. Mechanistic insight into the substrate specificity of 1,2-beta-oligoglucan phosphorylase from Lachnoclostridium phytofermentans (2017), Sci. Rep., 7, 42671 .